MNXR192931: reaction in the MetaNetX namespace

Reaction: hydrogen acetylphosphonate + NH4(+) + phosphate = H(+) + 1-amino-2-phosphorylethylphosphonate + H2O
Mass and charge balanced.
Compounds:
- hydrogen acetylphosphonate (MNXM1132208; metacycM:CPD-22776), C2H4O4P, charge -1, SMILES CC(=O)P(=O)([O-])O
- NH4(+) (MNXM729302; chebi:28938), H4N, charge 1, SMILES [H][N+]([H])([H])[H]
- phosphate (MNXM9; chebi:43474), HO4P, charge -2, SMILES [H]OP(=O)([O-])[O-]
- H(+) (MNXM1; mnx:PROTON), H, charge 1, SMILES [H+]
- 1-amino-2-phosphorylethylphosphonate (MNXM9601; metacycM:CPD-12971), C2H6NO7P2, charge -3, SMILES [NH3+]C(COP(=O)([O-])[O-])P(=O)([O-])[O-]
- H2O (WATER; mnx:WATER), H2O, charge 0, SMILES [H]O[H]

The same reaction in each source database:
- MetaCyc RXN-21176: 1-amino-2-phosphorylethylphosphonate + H2O + H+ => hydrogen acetylphosphonate + phosphate + ammonium
